Drug: Pefloxacin mesylate (USAN)
KEGG drug D02307

## Properties
* Formula: C17H20FN3O3. CH4SO3
* Exact mass: 429.137
* Mol weight: 429.4631

## Efficacy
* Antibacterial, Nucleic acid biosynthesis inhibitor

## Targets
* DNA gyrase
* topoisomerase IV

## Interactions
* Drug interaction

## Class
* Antibacterial
* DG01550  Quinolone
* DG01549  Fluoroquinolone

## Classification
* Anatomical Therapeutic Chemical (ATC) classification > J ANTIINFECTIVES FOR SYSTEMIC USE > J01 ANTIBACTERIALS FOR SYSTEMIC USE > J01M QUINOLONE ANTIBACTERIALS > J01MA Fluoroquinolones > J01MA03 Pefloxacin
* Drug groups > Antibacterial > DG01550  Quinolone > DG01549  Fluoroquinolone > DG00618  Pefloxacin
* Antimicrobials > Antibacterials > Nucleic acid synthesis inhibitor > Fluoroquinolone

## Comment
* ATC code: J01MA03
* Chemical structure group: DG00618

## Cross-references
* CAS: 70458-95-6
* PubChem: 7849366
* ChEBI: 50194
* LigandBox: D02307
* NIKKAJI: J290.750J
